Automatic matches of the figure's words to Homo sapiens gene names (unchecked): ABCG2, CD36, PC, LPA, CAT, ABCB6, ACLY

Caption: Lipid metabolism of dormant cancer cells and its interplay with other metabolic pathways. In most dormant cancer cells (DCCs), lipid metabolism is marked by enhanced fatty acid oxidation (FAO), driven by the upregulation of CD36, ACADVL, ACADM, HADH, ACSS2, and ACSM3. By contrast, a subset of DCCs displays enhanced lipid synthesis, mediated by the upregulation of ACSL3, DGAT1/2, and ACAT1, together with downregulation of CPT1. Lipid metabolism in DCCs is also interconnected with glucose and porphyrin metabolism, with GPD1, ACLY, ABCB6, and ABCG2 serving as key regulators. (Upward/downward arrows denote the upregulation/downregulation of key enzymes.) Abbreviations: VLCFA, very long chain fatty acids; LCFA, long chain fatty acids; MCFA, medium chain fatty acids; SCFA, short chain fatty acids; CD36, fatty acid transport protein; FABP, fatty acid binding protein; FATP, fatty acid transport protein; ACSL, acyl-CoA synthetase long chain family; CPT1, carnitine palmitoyltransferase 1; ACSM, acyl-CoA synthetase medium chain family; ACSS, acyl-CoA synthetase short chain family; ACADVL, very long chain acyl-CoA dehydrogenase; ACADM, medium chain acyl-CoA dehydrogenase; HADH, hydroxyacyl-CoA dehydrogenase; CAT, carnitine-acylcarnitine translocase; FAD, flavine-adenine dinucleotide; FADH2, dihydroflavine-adenine dinucleotide; NAD+, nicotinamide adenine dinucleotide; NADH, reduced nicotinamide adenine dinucleotide; OAA, oxaloacetate; SucCoA, succinyl-CoA; CI, complex I; CII, complex II; CIII, complex III; Cytc, cytochrome c; CIV, complex IV; ADP, adenosine diphosphate; ATP, adenosine triphosphate; 5-ALA, 5-aminolevulinic acid; PBG, porphobilinogen; HMB, hydroxymethylbilane; Uro’gen III, uroporphyrinogen III; Copro’gen III, coproporphyrinogen III; ABCB6/ABCG2, ATP-binding cassette transporter; PpIX, protoporphyrin IX; ACLY, ATP citrate lyase; SFA, saturated fatty acids; LA, linoleic acid; ALA, α-linolenic acid; PUFA, polyunsaturated fatty acid; MUFA, monounsaturated fatty acid; G3P, glycerol-3-phosphate; LPA, lysophosphatidic acid; PA, phosphatidic acid; DAG, diacylglycerol; CDP, cytidine diphosphate; PI, phosphatidylinositol; PS, phosphatidylserine; PC, phosphatidylcholine; PE, phosphatidylethanolamine; DGAT, acyl-CoA: diacylglycerol acyltransferase; TAG, triacylglycerol; HMG-CoA, 3-hydroxy-3-methylglutaryl-CoA; MVA, mevalonic acid; IPP, isopentenyl diphosphate; DMAPP, dimethylallyl diphosphate; GPP, geranyl pyrophosphate; FPP, farnesyl pyrophosphate; ACAT, acyl-CoA: cholesterol acyltransferase 1; CE, cholesterol ester; ER, endoplasmic reticulum; HAT, histone acetyltransferase
Paper: Decoding the metabolic cipher of dormant cancer cells: molecular mechanisms and therapeutic potentials. Yuao Qin, et al. Cell Commun Signal. 2026;24(NA). PMC13295664, F3
Pathway figure: Lipid metabolism of dormant cancer cells and its interplay with other metabolic pathways
